indole-3-acetate activation I (MetaCyc pathway; reactions matched in BKMS-react)

1. (indol-3-yl)acetyl-L-alanine + H2O = (indol-3-yl)acetate + L-alanine
   enzyme:  (EC 3.5.1.M7)
   note: natural substrates
   ids: MetaCyc RXN-2981
2. (indol-3-yl)acetyl-L-leucine + H2O = (indol-3-yl)acetate + L-leucine
   enzyme:  (EC 3.5.1.M7)
   note: natural substrates
   ids: MetaCyc RXN-2982
Gene names in square brackets are Swiss-Prot proteins with that EC number.